Sprr2e (MGI:MGI:1330346)
Organism: Mus musculus
Type: Gene Ontology causal activity model

Annotated activities:
- Sprr2e acts causally upstream of or within response to estradiol [direct assay: PMID 15232223]